Organism: Pseudomonas aeruginosa PAO1
Location: Unknown
Specific function: hydrolase activity

Gene Ontology
Function: hydrolase activity

Protein: hypothetical protein (PA2769)